P38-mediated adipose tissue secretome
Uncovering the Role of p38 Family Members in Adipose Tissue Physiology. Magdalena Leiva, et al. Front Endocrinol (Lausanne). 2020;11:572089. PMC7786386, Figure 5

The p38-mediated adipose tissue secretome. The p38 pathway controls the expression or secretion of distinct adipokines in WAT and BAT. In white adipocytes, p38 activation is required for the production of IL6, PAI-1, and Wdnm1-like after TNFα stimulation. p38 signaling also controls leptin secretion in response to TNFα, playing a positive role in the presence of dexamethasone, but an inhibitory role in response to alamandin. p38 is also involved in the secretion of IL6 in response to amlexanox and in the induction of PAI-1 after β3AR stimulation. In brown adipocytes, p38 controls the secretion of FGF21 induced by NE, GW9805, or EPA and directs the secretion of CXCL14 after cAMP stimulation. cAMP, cyclic AMP; EPA, eicosapentanoic acid; FGF21, fibroblast growth factor 21; IL6, interleukin-6; NE, norepinephrine; PAI-1, plasminogen activator inhibitor-1; TNFα, tumor necrosis factor α.
